Ubiquinone and other terpenoid-quinone biosynthesis in Methanosarcina acetivorans C2A
Subsystem of OptFlux repository model iVS941, a genome-scale metabolic model of Methanosarcina acetivorans C2A. It holds 1 reaction and 1 gene.
The model file names no subsystems; reactions are grouped by the subsystem or pathway that their identifiers have in BiGG, VMH, KEGG or MetaCyc, so a group may be only a fragment of its pathway.

reaction | equation | compartment | EC | gene rule | PMID
R04988 | 2 Octaprenyl 6 hydroxyphenol + S Adenosyl L methionine <=> 2 Octaprenyl 6 methoxyphenol + S Adenosyl L homocysteine | cytosol | - | MA_RS11170 [MA2151] | -